Fecal Microbiota Transplantation Modulates Th17/Treg Balance via JAK/STAT Pathway in ARDS Rats
Fecal Microbiota Transplantation Modulates Th17/Treg Balance via JAK/STAT Pathway in ARDS Rats. Dongwei Zhang, et al. Adv Biol (Weinh). 2025 Jun 27;9(9). PMC12447115, F8

Mechanism of FMT modulating Th17/Treg balance via the JAK/STAT pathway

Candidate Homo sapiens genes, from OCR of the figure and alias matching: STAT3, RORC, FOXP3
